Regulon: SCO4158 regulon
Species: Streptomyces coelicolor A3(2)
Database: RegPrecise 3
Biological process: Nucleoside utilization
Regulator family: LacI
Regulator locus tag: SCO4158
Regulog: SCO4158 - Streptomycetaceae
Regulator type: Transcription factor
Regulation mode: repressor
Size: 5 genes in 3 operons
Method: comparative genomics reconstruction; positions are relative to the first gene's start codon

Regulated operons:
Operon pnp
  Site: CATCTACGCGCGTAGCCG at -39 (score 6.1)
  pnp (SCO4917): Purine nucleoside phosphorylase (EC 2.4.2.1)
Operon deoC-aldH1-aldH2
  Site: CCGCTACGCGCGTAGATA at -34 (score 6.5)
  deoC (SCO4914): Deoxyribose-phosphate aldolase (EC 4.1.2.4)
  aldH1 (SCO4913): Aldehyde dehydrogenase (EC 1.2.1.3)
  aldH2 (SCO4912): Aldehyde dehydrogenase (EC 1.2.1.3)
Operon guaT
  Site: GGTCTACGCGCGGAGATA at -140 (score 5)
  guaT (SCO4334): Guanine-hypoxanthine permease
